Pathway: L-histidine degradation into L-glutamate
Organism: Geobacillus kaustophilus (strain HTA426)

Class: Amino-acid degradation

Sub-pathway: N-formimidoyl-L-glutamate from L-histidine
Step 1 of 3: Histidine ammonia-lyase, gene hutH (GK0385), UniProt Q5L310, EC 4.3.1.3
  L-histidine = trans-urocanate + NH4(+) [RHEA:21232]
  Location: Cytoplasm
  Evidence for the pathway: by sequence model
Step 2 of 3: Urocanate hydratase, gene hutU (GK1367), UniProt Q5L084, EC 4.2.1.49
  4-imidazolone-5-propanoate = trans-urocanate + H2O [RHEA:13101]
  Cofactors: NAD(+)
  Location: Cytoplasm
  Function: Catalyzes the conversion of urocanate to 4-imidazolone-5-propionate.
  Evidence for the pathway: by sequence model
Step 3 of 3: Imidazolonepropionase, gene hutI (GK1368), UniProt Q5L083, EC 3.5.2.7
  4-imidazolone-5-propanoate + H2O = N-formimidoyl-L-glutamate [RHEA:23660]
  Cofactors: Zn(2+), Fe(3+)
  Location: Cytoplasm
  Function: Catalyzes the hydrolytic cleavage of the carbon-nitrogen bond in imidazolone-5-propanoate to yield N-formimidoyl-L-glutamate. It is the third step in the universal histidine degradation pathway.
  Evidence for the pathway: by sequence model

Sub-pathway: L-glutamate from N-formimidoyl-L-glutamate (hydrolase route)
Step 1 of 1: Formimidoylglutamase, gene hutG (GK1365), UniProt Q5L086, EC 3.5.3.8
  N-formimidoyl-L-glutamate + H2O = formamide + L-glutamate [RHEA:22492]
  Cofactors: Mn(2+)
  Evidence for the pathway: by sequence model
